IKK activation signaling (through PKC theta and CARMA1:BCL10:MALT1) ( CD4 T cell receptor signaling )
Source: INOH, through Pathway Commons. Organism: Homo sapiens.
Genes (7): BCL10, CARD11, IKBKG, MALT1, TRAF6, UBE2N, UBE2V1
Pathway Commons derived these pairs by rule from the database's reactions. Any PMIDs belong to those reactions, and may not test the pair. Where INOH names a whole class, such as kinases, every member is listed, tested or not.

Binary relations derived from the pathway's reactions:
TRAF6 changes the state of IKBKG [PMID 1381359, 8614802, 8638164, 9008162, 9689078, 9744859 and 56 more].
Each of UBE2N, UBE2V1 changes the state of IKBKG [PMID 1381359, 8638164, 9744859, 10094049, 10606001, 10807933 and 31 more]; TRAF6 [PMID 10882101, 11057907, 11460167, 12217523, 12242293, 12620219 and 13 more].
Found in complexes with one another: BCL10, CARD11, MALT1, TRAF6 [PMID 15125833, 15746428, 17098202, 17478723].
Found in complexes with one another: UBE2N, UBE2V1 [PMID 11057907, 12620219, 12893815, 14681455, 16129784, 16307917 and 1 more].